Pathway figure: Unraveling the Systems Biology of Curcumin: A Mini-review of its Anti-diabetic Potential through Network Pharmacology
Paper: Unraveling the Systems Biology of Curcumin: A Mini-review of its Anti-diabetic Potential through Network Pharmacology. Miah Roney, et al. Cell Biochem Biophys. 2025 Sep 10;84(1). PMC12967660, F5
Text mining of the figure suggests these Homo sapiens genes: PIK3CA, PIK3CB, PIK3CD, PIK3CG, PIK3R3, PIK3R4, PIK3R5, PIK3R6, PIK3R1, PIK3R2, AKT1, AKT2, AKT3, CORD1

Caption: PI3K-Akt pathway in DM treatment using curcumin
